mitochondrial 15S rRNA processing factor CCM1
KEGG ortholog K29267
Symbol: CCM1
